A compound

## Properties
  Formula: C17H19NO5
  Exact mass: 317.1263
  Mol weight: 317.34

This compound is Haemanthidine.
KEGG compound C12174
Also called: Hemanthidine

## Cross-references
  CAS: 466-73-9
  PubChem: 14321
  ChEBI: 31662
  KNApSAcK: C00024391 C00024425
  NIKKAJI: J117.053H
